A drug

Properties:
Formula: C49H54N8O8
Exact mass: 882.4065
Mol weight: 883.00

Efficacy:
Antiviral, NS5A inhibitor

Targets:
HCV NS5A

Pathways of the targets:
Viral genome structure (ko03230)
Viral replication (ko03240)
Hepatitis C (ko05160)

Class:
Antiviral
DG03198  Anti-HCV agent
DG01999  HCV NS5A inhibitor

This drug is Velpatasvir (JAN/USAN/INN).
KEGG drug D10806

Classification:
Drug groups > Antiviral > DG03198  Anti-HCV agent > DG01999  HCV NS5A inhibitor
Antimicrobials > Antivirals > Genome replication inhibitor > HCV NS5A/NS5B inhibitor
Antimicrobials abbreviations > Antivirals > Genome replication inhibitor > HCV NS5A/NS5B inhibitor

Comment:
Treatment of hepatitis C infection
Product (mixture): D10827<JP/US> D10900<US>

Cross-references:
CAS: 1377049-84-7
PubChem: 319075066
